Enzyme: kaiC3
Organism: Synechocystis sp.
Source: iPTMnet
Note: the organism is that of the substrates

Substrates (phosphorylation sites) (1):
- kaiC3: S423 (UniProt); T424 (UniProt); PMID 23449916
